MNXR199530: reaction in the MetaNetX namespace

Reaction: 2-[(E)-[(3S,4R,5R)-3,4,5,6-tetrahydroxy-2-oxohexylidene]amino]acetate + H(+) + H2O = glycine + D-glucosone
Mass and charge balanced.
Compounds:
- 2-[(E)-[(3S,4R,5R)-3,4,5,6-tetrahydroxy-2-oxohexylidene]amino]acetate (MNXM1559590; metacycM:CPD-25242), C8H12NO7, charge -1, SMILES O=C([O-])C/N=C/C(=O)[C@@H](O)[C@H](O)[C@H](O)CO
- H(+) (MNXM1; mnx:PROTON), H, charge 1, SMILES [H+]
- H2O (WATER; mnx:WATER), H2O, charge 0, SMILES [H]O[H]
- glycine (MNXM29; chebi:57305), C2H5NO2, charge 0, SMILES [NH3+]CC(=O)[O-]
- D-glucosone (MNXM7244; chebi:52417), C6H10O6, charge 0, SMILES O=CC(=O)[C@@H](O)[C@H](O)[C@H](O)CO

The same reaction in each source database:
- MetaCyc RXN-22780: 2-[(E)-[(3S,4R,5R)-3,4,5,6-tetrahydroxy-2-oxohexylidene]amino]acetate + H2O + H+ => D-glucosone + glycine
